Organism: Yersinia pestis

Sub-pathway: UMP from uracil
Step 1 of 1: Uracil phosphoribosyltransferase, gene upp (YPO2827), UniProt Q8ZCX9, EC 2.4.2.9
  UMP + diphosphate = 5-phospho-alpha-D-ribose 1-diphosphate + uracil [RHEA:13017]
  Cofactors: Mg(2+)
  Regulation: Allosterically activated by GTP.
  Function: Catalyzes the conversion of uracil and 5-phospho-alpha-D-ribose 1-diphosphate (PRPP) to UMP and diphosphate.
  Evidence for the pathway: by sequence model

Sub-pathway: UMP from uridine
Step 1 of 1: Uridine kinase, gene udk (YPO1524), UniProt Q8ZFZ9, EC 2.7.1.48
  uridine + ATP = UMP + ADP + H(+) [RHEA:16825]
  cytidine + ATP = CMP + ADP + H(+) [RHEA:24674]
  Location: Cytoplasm
  Evidence for the pathway: by sequence model

Pathway: UMP biosynthesis via salvage pathway (pyrimidine metabolism) in Yersinia pestis.
